# MntR regulon

Organism: Listeria seeligeri serovar 1/2b str. SLCC3954
Source: RegPrecise 3
Regulator type: Transcription factor
Regulation mode: repressor
Size: 4 genes in 2 operons
Method: comparative genomics reconstruction; positions are relative to the first gene's start codon

Regulated operons:
Operon mntH
  Site: AATGTTTCCCGTAGTAAACTTT at -51 (score 6.4)
  mntH (lse_1343): Manganese transport protein MntH
Operon mntB-mntC-mntA
  Site: AAAGTTGCTCTAAGGAAACATT at -69 (score 6.4)
  mntB (lse_1829): Manganese ABC transporter, inner membrane permease protein
  mntC (lse_1828): Manganese ABC transporter, inner membrane permease protein
  mntA (lse_1827): Manganese ABC transporter, inner membrane permease protein

Biological process: Manganese homeostasis
Effector: Manganese ion, (Mn2+)
Regulator family: DtxR
Regulator locus tag: lse_1861
Regulog: MntR - Listeriaceae
